MNXR160244: Phosphatidate phosphatase(20:5(5Z,8Z,11Z,14Z,17Z)/18:2(9Z,12Z))

Reaction: 1,2-Diacyl-sn-glycerol(20:5(5Z,8Z,11Z,14Z,17Z)/18:2(9Z,12Z)) + phosphate = 1-5,8,11,14,17-eicosapentaenoyl-2-9,12-octadecadienoyl-sn-glycerol-3-phosphate + H2O
Not balanced or not checked.
Compounds:
- 1,2-Diacyl-sn-glycerol(20:5(5Z,8Z,11Z,14Z,17Z)/18:2(9Z,12Z)) (MNXM1091570; biggM:12dgr205n3182n6)
- phosphate (MNXM9; chebi:43474), HO4P, charge -2, SMILES [H]OP(=O)([O-])[O-]
- 1-5,8,11,14,17-eicosapentaenoyl-2-9,12-octadecadienoyl-sn-glycerol-3-phosphate (MNXM1093577; biggM:pa205n3182n6)
- H2O (WATER; mnx:WATER), H2O, charge 0, SMILES [H]O[H]

The same reaction in each source database:
- BiGG PAPA_EPA_LNA_c (Phosphatidate phosphatase(20:5(5Z,8Z,11Z,14Z,17Z)/18:2(9Z,12Z))): Phosphate + 1,2-Diacyl-sn-glycerol(20:5(5Z,8Z,11Z,14Z,17Z)/18:2(9Z,12Z)) = H2O H2O + 1-5,8,11,14,17-eicosapentaenoyl-2-9,12-octadecadienoyl-sn-glycerol-3-phosphate
